A compound

Properties
  Formula: C25H27NO2
  Exact mass: 373.2042
  Mol weight: 373.49

Reactions
  Hydroxytamoxifen <=> this compound (R08269, EC 1.14.14.-)
  N-Desmethyltamoxifen + NADPH + Oxygen + H+ <=> this compound + NADP+ + H2O (R08270, EC 1.14.14.1)

Pathways
  Drug metabolism - cytochrome P450 (map00982)
  Endocrine resistance (map01522)

Classification
  Prodrugs [br08324.html]

This compound is Endoxifen.
KEGG compound C16547
Also called: 4-Hydroxy-N-desmethyltamoxifen

Cross-references
  CAS: 112093-28-4
  PubChem: 51090876
  PDB-CCD: 9XY[PDBj]
  NIKKAJI: J393.650C
